Type: synthetic organic

Targets:
- M1 receptor [CHRM1] (agonist, full agonist; pKi 8.6; human; PMID 11504829)
- M2 receptor [CHRM2] (agonist, full agonist; pKi 8.2; human; PMID 11504829)
- M3 receptor [CHRM3] (agonist, full agonist; pKi 8.1; human; PMID 11504829)
- M4 receptor [CHRM4] (agonist, full agonist; pKi 8.1; human; PMID 11504829)
- M5 receptor [CHRM5] (agonist, full agonist; pKi 8.2; human; PMID 11504829)

Ligand: NNC 11-1607